# GBP1 (guanylate binding protein 1)

Organism: Homo sapiens
Source: PhosphoSitePlus regulatory sites

Modified sites with a known effect (1):
- K51 ubiquitylation: VGLYRTGkSYLMNKL | process: apoptosis, induced | note: required for IFN-gamma-enhanced cell death upon Toxoplasma infection | PMID 31268602

Protein type: Cell adhesion; Hydrolase; Vesicle
UniProt: P32455
